Organism: Capsicum annuum (Capsicum pepper)

Member: Cinnamyl alcohol dehydrogenase 1, gene CAD1, UniProt B5LAT8, EC 1.1.1.195, 1.1.1.-
  (E)-cinnamaldehyde + NADPH + H(+) => (E)-cinnamyl alcohol + NADP(+) [RHEA:10392] PMID:35858994
  (E)-coniferaldehyde + NADPH + H(+) => (E)-coniferol + NADP(+) [RHEA:22444] PMID:35858994
  (E)-sinapaldehyde + NADPH + H(+) => (E)-sinapyl alcohol + NADP(+) [RHEA:45704]
  (E)-4-coumaraldehyde + NADPH + H(+) => (E)-4-coumaroyl alcohol + NADP(+) [RHEA:45724]
  (E)-caffeyl aldehyde + NADPH + H(+) => (E)-caffeyl alcohol + NADP(+) [RHEA:45728]
  vanillin + NADPH + H(+) => 4-hydroxy-3-methoxy-benzenemethanol + NADP(+) [RHEA:76611] PMID:35858994
  Cofactors: Zn(2+)
  Regulation: Inhibited, in a concentration-dependent manner, by N-(O-hydroxyphenyl) sulfinamoyltertiobutyl acetate (OHPAS), a specific cinnamyl alcohol dehydrogenase (CAD) inhibitor, as well as by ethylenediaminetetraacetic acid (EDTA), a metalloenzyme inhibitor.
  Location: Cytoplasm
  Function: Involved in the biosynthesis of capsinoids natural products (e.g. capsiate), non-pungent alkaloids synthesized from phenylpropanoid intermediates in the placental tissue of sweet chili pepper fruit acting as repellant on herbivorous mammals (PubMed:19553373, PubMed:35858994). Catalyzes the reduction of vanillin to generate vanillyl alcohol, a precursor of capsiate, a non-pungent component that accumulates mainly in the placenta of mature red fruits, but also in green fruits to lower levels (PubMed:35858994). Involved in lignin biosynthesis (By similarity). Catalyzes the final step specific for the production of lignin monomers (By similarity). Mediates the conversion of cinnamaldehyde and coniferaldehyde to cinnamyl alcohol and coniferyl alcohol, respectively (PubMed:35858994). Catalyzes the NADPH-dependent reduction of 5-hydroxyconiferaldehyde, sinapaldehyde, 4-coumaraldehyde and caffeyl aldehyde to their respective alcohols (By similarity).
  Evidence for the pathway: experimental (PMID:35858994)
Member: Caffeic acid 3-O-methyltransferase, gene COMT, UniProt Q9FQY8, EC 2.1.1.68
  (E)-caffeate + S-adenosyl-L-methionine = (E)-ferulate + S-adenosyl-L-homocysteine + H(+) [RHEA:20225]
Member: Vanillin aminotransferase, gene VAMT, UniProt E1AQY3, EC 2.6.1.119
  vanillin + L-alanine => vanillylamine + pyruvate [RHEA:63828]
  Function: Involved in the biosynthesis of capsaicinoids natural products, pungent alkaloids synthesized from phenylpropanoid intermediates in the placental tissue of chili pepper fruit acting as repellant on herbivorous mammals and conferring spiciness to hot peppers (PubMed:35858994). Can transfer an amine from vanillylamine to pyruvate forming vanillin and L-alanine (By similarity).
  Evidence for the pathway: by similarity

Pathway: phenylpropanoid biosynthesis (aromatic compound metabolism) in Capsicum annuum (Capsicum pepper).
